SAC3D1 (Homo sapiens): relations recorded in Comparative Toxicogenomics Database
Gene-to-gene relations here were derived automatically, often by joining two papers through a shared chemical. They need not mean that one gene acts on the other.

SAC3D1 has its expression controlled by INS [PMID 28628672]; PIK3CA [PMID 20453058].
SAC3D1 has its state changed by AQP7 [PMID 11972053, 32406909]; AQP9 [PMID 11972053, 19341753, 32406909]; AS3MT [PMID 28537708, 32406909]; CTSL [PMID 23968587, 32406909]; GSTO1 [PMID 16930657, 32406909]; PNP [PMID 12928150, 19248796, 32406909]; SLCO1B1 [PMID 16479312, 32406909].
SAC3D1 is affected by (S)-colchicine [PMID 24211769]; 17beta-estradiol [PMID 16474171]; 3-isobutyl-1-methyl-7H-xanthine [PMID 28628672]; Copper [PMID 20971185]; FR900359 [PMID 37730182]; N(alpha)-methyl-L-tryptophan [PMID 31054353]; Resveratrol [PMID 19167446, 23557933]; adenine [PMID 24211769]; aflatoxin B1 [PMID 20106945]; aristolochic acid A [PMID 33212167]; arsenite(3-) [PMID 32406909]; benzo[a]pyrene [PMID 19770486, 22610609, 25908611, 27901495, 32234424]; bisphenol A [PMID 16474171, 25181051, 32156529, 33221593]; bisphenol F [PMID 28628672]; cadmium atom [PMID 24376830]; cisplatin [PMID 19561079, 27594783]; copper(II) sulfate [PMID 19549813]; coumarin [PMID 35688186]; coumestrol [PMID 19167446]; cyclosporin A [PMID 25562108]; dexamethasone [PMID 28628672]; dioxygen [PMID 26516004]; disodium selenite [PMID 18175754]; doxorubicin [PMID 29803840]; ethanol [PMID 29432896].
SAC3D1 is affected by ethyl methanesulfonate [PMID 23649840]; formaldehyde [PMID 23649840]; genistein [PMID 16474171]; indometacin [PMID 28628672]; methyl methanesulfonate [PMID 23649840]; perfluorooctanoic acid [PMID 36326898]; polychlorobiphenyl [PMID 16474171]; sodium arsenite [PMID 28595984, 34032870]; valproic acid [PMID 23179753, 29154799].
SAC3D1 is in a complex with G3BP1.